A KEGG ortholog group

[Pathways]
* Ribosome (map03010)

[Functional classification]
* KEGG Orthology (KO) > Brite Hierarchies > Protein families: genetic information processing > Ribosome
* Ribosome > Ribosomal proteins > Mitochondria/ Chloroplast > Large subunit
* Ribosome > Ribosomal proteins > Bacteria > Large subunit
* Ribosomal proteins [br01610.html] > Ribosomal proteins in prokaryotes and eukaryotes

This ortholog is large subunit ribosomal protein L28.
KEGG ortholog K02902
Symbol: RP-L28, MRPL28, rpmB

[Genes in model organisms]
* Homo sapiens (human): MRPL28
* Mus musculus (house mouse): Mrpl28
* Drosophila melanogaster (fruit fly): mRpL28
* Caenorhabditis elegans (nematode): mrpl-28
* Saccharomyces cerevisiae (budding yeast): MRPL24
* Arabidopsis thaliana (thale cress): PRPL28, AT4G31460
* Escherichia coli K-12 MG1655: rpmB
* Bacillus subtilis subsp. subtilis 168: rpmB
* Rattus norvegicus (rat): Mrpl28
* Danio rerio (zebrafish): mrpl28
* Schizosaccharomyces pombe (fission yeast): mrpl24
* Oryza sativa japonica (Japanese rice): 4337526, 4343516
* Mycobacterium tuberculosis H37Rv: rpmB1, rpmB2, Rv2975a
* Pseudomonas aeruginosa PAO1: rpmB
* Synechocystis sp. PCC 6803: rpl28

[Cross-references]
* COG: COG0227
* GO: 0005762 0022625

[References]
* Maguire BA and Wild DG. The effects of mutations in the rpmB,G operon of Escherichia coli on ribosome assembly and ribosomal protein synthesis. Biochim Biophys Acta 1353:137-47 (1997) PMID:9294008
